Juvenile Neuronal Ceroid Lipofuscinosis
Organism: Homo sapiens
Source: DisGeNet, disease

Members (4):
ATP13A2, CLN3, CLN6, TPP1